CmbR regulon
Streptococcus equi subsp. zooepidemicus MGCS10565, RegPrecise 3

Biological process: Cysteine metabolism
Effector: O-acetyl-L-serine
Regulator family: LysR
Regulator locus tag: Sez_1132
Regulog: CmbR - Streptococcaceae
Regulator type: Transcription factor
Regulation mode: repressor (activator)
Size: 7 genes in 4 operons
Method: comparative genomics reconstruction; positions are relative to the first gene's start codon

Regulated operons:
Operon dfpB-dfpA-panT
  Sites: TTGATAGTATCATTATATCAC at -177 (score 4.7); CTGATAAAATATGGCTATGAA at -10 (score 4.3)
  dfpB (Sez_0944): Phosphopantothenoylcysteine synthetase (EC 6.3.2.5)
  dfpA (Sez_0943): Phosphopantothenoylcysteine decarboxylase (EC 4.1.1.36)
  panT (Sez_0942): Core component PanP of predicted pantothenate ECF transporter
Operon tcyB-tcyC
  Site: GCGATAGGCTTTTCTTATCGT at -106 (score 5)
  tcyB (Sez_1580): Cystine ABC transporter, permease protein
  tcyC (Sez_1579): Cystine ABC transporter, ATP-binding protein
Operon tcyA
  Sites: TTGATACTATTTTCTTATTGC at -98 (score 4.7); TTGATAGAGAAATGATATTAT at -76 (score 4.2)
  tcyA (Sez_1582): Cystine ABC transporter, substrate-binding protein
Operon gshT
  Site: ATGATAAACTAATCTTATGAA at -41 (score 5)
  gshT (Sez_1680): Predicted glutathione ABC transporter, substrate-binding protein
